Reaction: (3Z)-Phycocyanobilin + an oxidized ferredoxin [iron-sulfur] cluster = a reduced ferredoxin [iron-sulfur] cluster + biliverdin IXalpha
Not balanced or not checked.
Compounds:
- (3Z)-Phycocyanobilin (MNXM1094004; biggM:phycynbn)
- an oxidized ferredoxin [iron-sulfur] cluster (MNXM178; metacycM:Oxidized-ferredoxins), Fe2S2*8, charge 2, SMILES [*][*][Fe+3]1([*][*])[S-2][Fe+3]([*][*])([*][*])[S-2]1
- a reduced ferredoxin [iron-sulfur] cluster (MNXM169; metacycM:Reduced-ferredoxins), Fe2S2*8, charge 1, SMILES [*][*][Fe+2]1([*][*])[S-2][Fe+3]([*][*])([*][*])[S-2]1
- biliverdin IXalpha (MNXM416; chebi:57991), C33H32N4O6, charge -2, SMILES C=CC1=C(C)/C(=C/C2=N/C(=C\C3=C(CCC(=O)[O-])C(C)=C(/C=C4\NC(=O)C(C)=C4C=C)N3)C(CCC(=O)[O-])=C2C)NC1=O

The same reaction in each source database:
- BiGG: Oxidized ferredoxin + (3Z)-Phycocyanobilin = H+ + Reduced ferredoxin + Biliverdin cytosol

Names: Phycocyanobilin oxidoreductase (ferredoxin)

Source identifiers: BiGG PHYCBNORr
MetaNetX MNXR160708
